ModelSEED biochemistry: compounds

Methylnitronitrosoguanidine (cpd10291): formula C2H5N5O3, charge 0, mass 147.0; SMILES CN(N=O)C(=N)N[N+](=O)[O-]; InChIKey VZUNGTLZRAYYDE-UHFFFAOYSA-N; synonyms 1-Methyl-3-nitro-1-nitrosoguanidine; N-methyl-N'-nitro-N-nitrosoguanidine; MNNG; N-Methyl-N'-nitro-N-nitrosoguanidine; KEGG C14592; MetaCyc CPD-15952
Epimestrol (cpd10292): formula C19H26O3, charge 0, mass 302.0; SMILES COc1ccc2c(c1)CC[C@@H]1[C@@H]2CC[C@]2(C)[C@H](O)[C@H](O)C[C@@H]12; InChIKey UHQGCIIQUZBJAE-RRQVMCLOSA-N; synonyms 3-Methoxy-17-epiestriol; 3-Methoxyestra-1,3,5(10)-triene-16alpha,17alpha-diol; KEGG C14593
Tetrahydro-11-deoxycortisol (cpd10293): formula C21H34O4, charge 0, mass 350.0; SMILES C[C@]12CC[C@@H](O)C[C@H]1CC[C@@H]1[C@@H]2CC[C@@]2(C)[C@H]1CC[C@]2(O)C(=O)CO; InChIKey UPTAPIKFKZGAGM-FAIYVORSSA-N; synonyms 3alpha,17alpha,21-Trihydroxy-5beta-pregnan-20-one; KEGG C14594
NMH (cpd10294): formula C2H5N3O2, charge 0, mass 103.0; SMILES CN(N=O)C(N)=O; InChIKey ZRKWMRDKSOPRRS-UHFFFAOYSA-N; synonyms Methylnitrosourea; N-Methyl-N-nitrosourea; KEGG C14595
Ethamoxytriphetol (cpd10295): formula C27H34NO3, charge 1, mass 420.0; SMILES CC[NH+](CC)CCOc1ccc(C(O)(Cc2ccc(OC)cc2)c2ccccc2)cc1; InChIKey KDYQVUUCWUPJGE-UHFFFAOYSA-O; synonyms 4-Methoxy-alpha-[4-[2-(diethylamino)ethoxy]phenyl]-alpha- phenylbenzeneethanol; 4-Methoxy-alpha-[4-[2-(diethylamino)ethoxy]phenyl]-alpha-phenylbenzeneethanol; KEGG C14596
2,3-Di(4-methoxyphenyl)acrylonitrile (cpd10296): formula C17H15NO2, charge 0, mass 265.0; SMILES COc1ccc(/C=C(\C#N)c2ccc(OC)cc2)cc1; InChIKey GGSJIARERFIGST-RVDMUPIBSA-N; synonyms 2,3-Bis(p-methoxyphenyl)acrylonitrile; KEGG C14597
17alpha-Hydroxy-11-ketopregnanolone (cpd10297): formula C21H32O4, charge 0, mass 348.0; SMILES CC(=O)[C@@]1(O)CC[C@H]2[C@@H]3CC[C@@H]4C[C@H](O)CC[C@]4(C)[C@H]3C(=O)C[C@@]21C; InChIKey AYEXSTRNLGYBSQ-YOBHSKELSA-N; synonyms 3alpha,17alpha-Dihydroxy-5beta-pregnane-11,20-dione; KEGG C14598
Triphenylcyanoethylene (cpd10298): formula C21H15N, charge 0, mass 281.0; SMILES N#CC(=C(c1ccccc1)c1ccccc1)c1ccccc1; InChIKey OPACMJHTQWVSKW-UHFFFAOYSA-N; synonyms 2,3,3-Triphenylacrylonitrile; KEGG C14599
16alpha-Hydroxytestosterone (cpd10299): formula C19H28O3, charge 0, mass 304.0; SMILES C[C@]12CC[C@H]3[C@@H](CC=C4CC(=O)CC[C@@]43C)[C@@H]1C[C@@H](O)[C@@H]2O; InChIKey FCIRLUVNFJRTCU-FPNLOETNSA-N; synonyms (16alpha,17beta)-16,17-dihydroxyandrost-4-en-3-one; 16alpha,17--dihydroxy-4-androstene-3-one; 16alpha,17beta-Dihydroxy-4-androsten-3-one; 16alpha,17beta-dihydroxyandrost-4-en-3-one; 16alpha-,17-dihydroxy-androst-4-ene-3-one; KEGG C14600; MetaCyc CPD-15608; ChEBI 34172; reaction: O2 + Testosterone + reduced [NADPH--hemoprotein reductase] <=> H2O + H+ + 16alpha-Hydroxytestosterone + oxidized [NADPH--hemoprotein reductase] (rxn53444)
Methyl methoxyacetate (cpd10300): formula C4H8O3, charge 0, mass 104.0; SMILES COCC(=O)OC; InChIKey QRMHDGWGLNLHMN-UHFFFAOYSA-N; KEGG C14601
19-Nortestosterone cyclopentylpropionate (cpd10302): formula C26H38O3, charge 0, mass 398.0; SMILES C[C@]12CC[C@H]3[C@@H](CCC4=CC(=O)CC[C@@H]43)[C@@H]1CC[C@@H]2OC(=O)CCC1CCCC1; InChIKey REWKEGSQGOSEES-FNKXXKKYSA-N; synonyms 17beta-Hydroxyestr-4-en-3-one cyclopentanepropionate; KEGG C14603
Metholone (cpd10304): formula C20H32O2, charge 0, mass 304.0; SMILES C[C@@H]1C[C@@]2(C)[C@@H](CC[C@@H]3[C@@H]2CC[C@]2(C)[C@@H](O)CC[C@@H]32)CC1=O; InChIKey IKXILDNPCZPPRV-RFMGOVQKSA-N; synonyms 17beta-Hydroxy-2alpha-methyl-5alpha-androstan-3-one; Dromostanolone; KEGG C14605
11beta-Hydroxyandrosterone (cpd10305): formula C19H30O3, charge 0, mass 306.0; SMILES C[C@]12CC[C@@H](O)C[C@@H]1CC[C@@H]1[C@@H]2[C@@H](O)C[C@]2(C)C(=O)CC[C@@H]12; InChIKey PIXFHVWJOVNKQK-PTXZMSDUSA-N; synonyms 3alpha,11beta-Dihydroxy-5alpha-androstane-17-one; KEGG C14606
Testosterone decanoate (cpd10306): formula C29H46O3, charge 0, mass 442.0; SMILES CCCCCCCCCC(=O)O[C@H]1CC[C@H]2[C@@H]3CC=C4CC(=O)CC[C@]4(C)[C@H]3CC[C@]12C; InChIKey HFVIXSQMVFUFFT-MPZZESAYSA-N; synonyms 17beta-Hydroxyandrost-4-en-3-one decanoate; KEGG C14607
6alpha-Hydroxypregnanolone (cpd10307): formula C21H34O3, charge 0, mass 334.0; SMILES CC(=O)[C@H]1CC[C@H]2[C@@H]3C[C@H](O)[C@@H]4C[C@H](O)CC[C@]4(C)[C@H]3CC[C@]12C; InChIKey HHUZGDMRRLQZIQ-PXWUZWBYSA-N; synonyms 3alpha,6alpha-Dihydroxy-5beta-pregnan-20-one; KEGG C14608
17alpha-Hydroxypregnanolone (cpd10308): formula C21H34O3, charge 0, mass 334.0; SMILES CC(=O)[C@@]1(O)CC[C@H]2[C@@H]3CC[C@@H]4C[C@H](O)CC[C@]4(C)[C@H]3CC[C@@]21C; InChIKey LKQDFQLSEHWIRK-UKBVDAKRSA-N; synonyms 3alpha,17alpha-Dihydroxy-5beta-pregnan-20-one; KEGG C14609
1-Chloro-2-(chlorophenylmethyl)benzene (cpd10310): formula C13H10Cl2, charge 0, mass 236.0; SMILES Clc1ccccc1C(Cl)c1ccccc1; InChIKey YMXAYMSJCVGYEM-UHFFFAOYSA-N; KEGG C14611
Rubrophen (cpd10311): formula C22H20O6, charge 0, mass 380.0; SMILES COC1=CC(=C(c2ccc(O)c(OC)c2)c2ccc(O)c(OC)c2)C=CC1=O; InChIKey PXKHQWSDWIEGLZ-UHFFFAOYSA-N; synonyms 4-[Bis(4-hydroxy-3-methoxyphenyl)methylene]-2-methoxy-2,5- cyclohexadien-1-one; 4-[Bis(4-hydroxy-3-methoxyphenyl)methylene]-2-methoxy-2,5-cyclohexadien-1-one; KEGG C14612
Allenolic acid (cpd10312): formula C13H11O3, charge -1, mass 215.0; SMILES O=C([O-])CCc1ccc2cc(O)ccc2c1; InChIKey NHGXZNWPADXVOA-UHFFFAOYSA-M; synonyms 6-Hydroxy-2-naphthalenepropanoic acid; KEGG C14613
6-Amylmercaptopurine (cpd10313): formula C10H14N4S, charge 0, mass 222.0; SMILES CCCCCSc1ncnc2[nH]cnc12; InChIKey UDXMVJZRHSMPEJ-UHFFFAOYSA-N; synonyms 6-(Pentylthio)purine; KEGG C14614
17beta-Hydroxy-17-methylandrost-4-ene-3,11-dione (cpd10314): formula C20H28O3, charge 0, mass 316.0; SMILES C[C@]12CCC(=O)C=C1CC[C@@H]1[C@@H]2C(=O)C[C@@]2(C)[C@H]1CC[C@]2(C)O; InChIKey KYLCHXHHSBPYCB-GECNCUIPSA-N; KEGG C14615
9alpha-Fluoro-17alpha-methyl-5beta-androstane-3alpha,11beta,17-triol (cpd10315): formula C20H33FO3, charge 0, mass 340.0; SMILES C[C@]1(O)CC[C@H]2[C@@H]3CC[C@@H]4C[C@H](O)CC[C@]4(C)[C@@]3(F)[C@@H](O)C[C@@]21C; InChIKey XKASGEXHNLDQIB-ZPPBZJDISA-N; synonyms (3alpha,5beta,11beta,17beta)-9-Fluoro-17-methylandrostane-3,11,17- triol; (3alpha,5beta,11beta,17beta)-9-Fluoro-17-methylandrostane-3,11,17-triol; KEGG C14616
Grasan Chrysoidine (cpd10316): formula C12H12N4, charge 0, mass 212.0; SMILES Nc1ccc(/N=N/c2ccccc2)c(N)c1; InChIKey IWRVPXDHSLTIOC-FOCLMDBBSA-N; synonyms Chrysoidine free base; KEGG C14617
Fluprednisolone (cpd10317): formula C21H27FO5, charge 0, mass 378.0; SMILES C[C@]12C=CC(=O)C=C1[C@@H](F)C[C@@H]1[C@@H]2[C@@H](O)C[C@@]2(C)[C@H]1CC[C@]2(O)C(=O)CO; InChIKey MYYIMZRZXIQBGI-HVIRSNARSA-N; synonyms 6alpha-Fluoro-11beta,17alpha,21-trihydroxypregna-1,4-diene-3,20- dione; 6alpha-Fluoro-11beta,17alpha,21-trihydroxypregna-1,4-diene-3,20-dione; 6alpha-Fluoroprednisolone; KEGG C14618
o-Chloroacetanilide (cpd10318): formula C8H8ClNO, charge 0, mass 169.0; SMILES CC(=O)Nc1ccccc1Cl; InChIKey KNVQTRVKSOEHPU-UHFFFAOYSA-N; synonyms 2'-Chloroacetanilide; N-(2-Chlorophenyl)acetamide; KEGG C14619
2-Acetamido-6H-dibenzo[b,d]pyran-6-one (cpd10319): formula C15H11NO3, charge 0, mass 253.0; SMILES CC(=O)Nc1ccc2oc(=O)c3ccccc3c2c1; InChIKey RCYCXZHAYRTYPO-UHFFFAOYSA-N; KEGG C14620
9-Fluoro-17-methyl-11-oxotestosterone (cpd10320): formula C20H27FO3, charge 0, mass 334.0; SMILES C[C@]1(O)CC[C@H]2[C@@H]3CC=C4CC(=O)CC[C@]4(C)[C@@]3(F)C(=O)C[C@@]21C; InChIKey CVTUMENFHPQIAR-MWTXUKJESA-N; synonyms 9alpha-Fluoro-17beta-hydroxy-17alpha-methylandrost-4-ene-3,11-dione; KEGG C14621
(E)-Methoxy-4'-nitrostilbene (cpd10321): formula C15H13NO3, charge 0, mass 255.0; SMILES COc1ccc(/C=C/c2ccc([N+](=O)[O-])cc2)cc1; InChIKey PDFBJCRLHMEJQP-NSCUHMNNSA-N; synonyms (E)-1-Methoxy-4-[2-(4-nitrophenyl)ethenyl]benzene; KEGG C14622
6-(Ethylthio)purine (cpd10322): formula C7H8N4S, charge 0, mass 180.0; SMILES CCSc1ncnc2[nH]cnc12; InChIKey XTJLAIOQORFEOI-UHFFFAOYSA-N; synonyms 6-Ethylmercaptopurine; KEGG C14623
Androstane-3,17-diol dipropionate (cpd10323): formula C25H40O4, charge 0, mass 404.0; SMILES CCC(=O)O[C@@H]1CC[C@@]2(C)[C@@H](CC[C@@H]3[C@@H]2CC[C@]2(C)[C@@H](OC(=O)CC)CC[C@@H]32)C1; InChIKey FWAYUWSHYLKUEY-LFWYWRBCSA-N; synonyms 5alpha-Androstane-3alpha,17beta-diol dipropionate; KEGG C14624
9alpha-Fluoro-6alpha-methylprednisolone 21-acetate (cpd10324): formula C24H31FO6, charge 0, mass 434.0; SMILES CC(=O)OCC(=O)[C@@]1(O)CC[C@H]2[C@@H]3C[C@H](C)C4=CC(=O)C=C[C@]4(C)[C@@]3(F)[C@@H](O)C[C@@]21C; InChIKey KYVZRGYRHWSJFB-OOACPSMNSA-N; KEGG C14625
CB 1414 (cpd10325): formula C18H18Cl2N3O2, charge -1, mass 378.0; SMILES Cc1cc(N(CCCl)CCCl)ccc1/N=N/c1ccccc1C(=O)[O-]; InChIKey JRQFCUCILBFUNR-QURGRASLSA-M; synonyms 2'-Carboxy-4-[bis(2-chloroethyl)amino]-2-methylazobenzene; Azo-mustard; KEGG C14626
14-Hydroxytestosterone (cpd10326): formula C19H28O3, charge 0, mass 304.0; SMILES C[C@]12CCC(=O)C=C1CC[C@@H]1[C@@H]2CC[C@]2(C)[C@@H](O)CC[C@@]12O; InChIKey GLOZYJRFVSVZDB-XNIJUTNWSA-N; synonyms 14alpha,17beta-Dihydroxyandrost-4-en-3-one; KEGG C14627
4,5alpha-Dihydro-2-(hydroxymethylene)testosterone (cpd10327): formula C20H30O3, charge 0, mass 318.0; SMILES C[C@]12C/C(=C/O)C(=O)C[C@@H]1CC[C@@H]1[C@@H]2CC[C@]2(C)[C@@H](O)CC[C@@H]12; InChIKey DKCLFTBKKHWBQS-CVEXGSQQSA-N; synonyms 17beta-Hydroxy-2-hydroxymethylene-5alpha-androstan-3-one; KEGG C14628
Fluorometholone 17-acetate (cpd10328): formula C24H31FO5, charge 0, mass 418.0; SMILES CC(=O)O[C@]1(C(C)=O)CC[C@H]2[C@@H]3C[C@H](C)C4=CC(=O)C=C[C@]4(C)[C@@]3(F)[C@@H](O)C[C@@]21C; InChIKey YRFXGQHBPBMFHW-SBTZIJSASA-N; synonyms 6alpha-Methyl-9alpha-fluoro-17-acetoxy-21-deoxyprednisolone; 9-Fluoro-11beta,17-dihydroxy-6alpha-methylpregna-1,4-diene-3,20- dione 17-acetate; 9-Fluoro-11beta,17-dihydroxy-6alpha-methylpregna-1,4-diene-3,20-dione 17-acetate; KEGG C14629
9alpha-Fluoro-11beta-hydroxy-6alpha-methylpregn-4-ene-3,20-dione (cpd10329): formula C22H31FO3, charge 0, mass 362.0; SMILES CC(=O)[C@H]1CC[C@H]2[C@@H]3C[C@H](C)C4=CC(=O)CC[C@]4(C)[C@@]3(F)[C@@H](O)C[C@]12C; InChIKey RWGSFMGQJFCHTC-ORKYMPNQSA-N; KEGG C14630
Cetadiol (cpd10330): formula C19H30O2, charge 0, mass 290.0; SMILES C[C@]12CC[C@H]3[C@@H](CC=C4C[C@@H](O)CC[C@@]43C)[C@@H]1C[C@@H](O)C2; InChIKey CVCDJRPXEWJAAY-UVSUZTNJSA-N; synonyms 3beta,16alpha-Dihydroxy-5-androstene; 5-Androstene-3beta,16alpha-diol; KEGG C14631
SKI22936 (cpd10331): formula C22H30O3, charge 0, mass 342.0; SMILES CC(=O)[C@H]1CC[C@H]2[C@@H]3C[C@H](C)C4=CC(=O)CC[C@]4(C)[C@H]3C(=O)C[C@]12C; InChIKey NUSUWEUUEXDJDY-CMYFSFSVSA-N; synonyms 6alpha-Methyl-11-oxoprogesterone; 6alpha-Methylpregn-4-ene-3,11,20-trione; KEGG C14632
7-Hydroxy-2-acetamidofluorene (cpd10332): formula C15H13NO2, charge 0, mass 239.0; SMILES CC(=O)Nc1ccc2c(c1)Cc1cc(O)ccc1-2; InChIKey RAYOKTUAMJNEFH-UHFFFAOYSA-N; synonyms N-(7-Hydroxy-9H-fluoren-2-yl)acetamide; KEGG C14633
Methandriol dipropionate (cpd10333): formula C26H40O4, charge 0, mass 416.0; SMILES CCC(=O)O[C@H]1CC[C@@]2(C)C(=CC[C@@H]3[C@@H]2CC[C@@]2(C)[C@H]3CC[C@]2(C)OC(=O)CC)C1; InChIKey YUKFLTKJFMBYJM-QNSWYLPSSA-N; KEGG C14634
16alpha,17alpha-Epoxypregnenolone acetate (cpd10334): formula C23H32O4, charge 0, mass 372.0; SMILES CC(=O)O[C@H]1CC[C@@]2(C)C(=CC[C@@H]3[C@@H]2CC[C@@]2(C)[C@H]3C[C@H]3O[C@]32C(C)=O)C1; InChIKey YRLVTBXOGJMZNC-QHKUYLHMSA-N; synonyms 16alpha,17alpha-Epoxy-20-oxopregn-5-en-3beta-yl acetate; KEGG C14635
U-6013 (cpd10335): formula C23H29FO6, charge 0, mass 420.0; SMILES CC(=O)OCC(=O)[C@@]1(O)CC[C@H]2[C@@H]3CC=C4CC(=O)C=C[C@]4(C)[C@@]3(F)[C@@H](O)C[C@@]21C; InChIKey KAJQOJBJABVIDU-GSLJADNHSA-N; synonyms 9alpha-Fluoro-11beta,17alpha,21-trihydroxypregna-1,4-diene-3,20- dione 21-acetate; 9alpha-Fluoro-11beta,17alpha,21-trihydroxypregna-1,4-diene-3,20-dione 21-acetate; Isoflupredone acetate; KEGG C14636
16beta-Hydroxy-3,11-dioxopregna-4,17(20)-dien-21-oic acid, gamma-lactone (cpd10336): formula C21H24O4, charge 0, mass 340.0; SMILES C[C@]12CCC(=O)C=C1CC[C@@H]1[C@@H]2C(=O)C[C@]2(C)C3=CC(=O)O[C@H]3C[C@@H]12; InChIKey RBULKOMEEZXUGR-BIOQOPCMSA-N; KEGG C14637